Reaction: H(+) + 1,2-Diacyl-sn-glycerol (dihexadec-9-enoyl, n-C16:1) + phosphate = 1,2-dihexadec-9-enoyl-sn-glycerol 3-phosphate + H2O
Mass and charge balanced.
Compounds:
- H(+) (MNXM1; mnx:PROTON), H, charge 1, SMILES [H+]
- 1,2-Diacyl-sn-glycerol (dihexadec-9-enoyl, n-C16:1) (MNXM3774; biggM:12dgr161), C35H64O5, charge 0, SMILES CCCCCCC=CCCCCCCCC(=O)OCC(CO)OC(=O)CCCCCCCC=CCCCCCC
- phosphate (MNXM9; chebi:43474), HO4P, charge -2, SMILES [H]OP(=O)([O-])[O-]
- 1,2-dihexadec-9-enoyl-sn-glycerol 3-phosphate (MNXM90510; biggM:pa161), C35H64O8P, charge -1, SMILES CCCCCCC=CCCCCCCCC(=O)OCC(COP(=O)([O-])O)OC(=O)CCCCCCCC=CCCCCCC
- H2O (WATER; mnx:WATER), H2O, charge 0, SMILES [H]O[H]

The same reaction in each source database:
- BiGG: 1,2-Diacyl-sn-glycerol (dihexadec-9-enoyl, n-C16:1) + Phosphate = H2O H2O + 1,2-dihexadec-9-enoyl-sn-glycerol 3-phosphate
- BiGG: Phosphate + 1,2-Diacyl-sn-glycerol (dihexadec-9-enoyl, n-C16:1) = H2O H2O + 1,2-dihexadec-9-enoyl-sn-glycerol 3-phosphate
- ModelSEED: H2O + 1,2-dihexadec-9-enoyl-sn-glycerol 3-phosphate = Phosphate + H+ + 1,2-Diacyl-sn-glycerol dihexadec-9-enoyl

Names: Phosphatidate phosphatase (n-C16:1); Phosphatidate phosphatase (periplasmic, n-C16:1); Phosphatidate phosphatase(16:1(9Z)/16:1(9Z)) chloroplast; PAPA161pp; PAPA161; phosphatidate phosphatase
EC numbers: 3.1.3.4 (phosphatidate phosphatase)
Source identifiers: BiGG PAPA161, BiGG PAPA161pp, BiGG PAPA_HDE_HDE_h, ModelSEED rxn09066, ModelSEED rxn30048
MetaNetX MNXR102353
